# Cobyrinate + L-Glutamine + ATP + H2O <=> Cobyrinate c-monamide + L-Glutamate + ADP + Orthophosphate
KEGG reaction R09598

Equation:
Cobyrinate + L-Glutamine + ATP + H2O <=> Cobyrinate c-monamide + L-Glutamate + ADP + Orthophosphate

Compounds:
* H2O (C00001, H2O)
* ATP (C00002, C10H16N5O13P3)
* ADP (C00008, C10H15N5O10P2)
* Orthophosphate (C00009, H3PO4)
* L-Glutamate (C00025, C5H9NO4)
* L-Glutamine (C00064, C5H10N2O3)
* Cobyrinate (C05773, C45H59CoN4O14)
* Cobyrinate c-monamide (C19724, C45H60CoN5O13)

Substrate-product pairs:
* ATP / ADP (RC00002)
* L-Glutamate / L-Glutamine (RC00010)
* Cobyrinate / Cobyrinate c-monamide (RC00010)

Enzymes:
* cobyrinate a,c-diamide synthase (EC 6.3.5.11)

Comment:
* the first step of two-step reaction (see R05815, R09598+R09599)

Cross-references:
* RHEA: 34550
